Thermodynamics of the reactions of D-ornithine 4,5-aminomutase (EC 5.4.3.5), NIST TECRDB

D-ornithine(aq) = D-threo-2,4-diaminopentanoate(aq)
  Somack R.; Costilow R.N.; Biochemistry; 12 2597 (1973). Method: chromatography and radioactivity. Buffer: Tris (0.1 mol dm-3).
  - K' 0.9, T 310.15 K, pH 9, rating C